MNXR167750: reaction in the MetaNetX namespace

Reaction: NADH (MNXM10) + 26-oxohexacosanoate (MNXM145654) + H(+) (MNXM1) = 26-hydroxyhexacosanoate (MNXM23846) + NAD(+) (MNXM8)
Mass and charge balanced.

The same reaction in each source database:
- Rhea 40091: 26-hydroxyhexacosanoate + NAD(+) = 26-oxohexacosanoate + NADH + H(+)
